Pathway: siroheme biosynthesis
Organism: Escherichia coli (strain SMS-3-5 / SECEC)

Class: Porphyrin-containing compound metabolism

Sub-pathway: precorrin-2 from uroporphyrinogen III
Step 1 of 1: Siroheme synthase, gene cysG (EcSMS35_3650), UniProt B1LHG9, EC 2.1.1.107, 1.3.1.76, 4.99.1.4
  uroporphyrinogen III + 2 S-adenosyl-L-methionine = precorrin-2 + 2 S-adenosyl-L-homocysteine + H(+) [RHEA:32459]
  precorrin-2 + NAD(+) = sirohydrochlorin + NADH + 2 H(+) [RHEA:15613]
  siroheme + 2 H(+) = sirohydrochlorin + Fe(2+) [RHEA:24360]
  Function: Multifunctional enzyme that catalyzes the SAM-dependent methylations of uroporphyrinogen III at position C-2 and C-7 to form precorrin-2 via precorrin-1. Then it catalyzes the NAD-dependent ring dehydrogenation of precorrin-2 to yield sirohydrochlorin. Finally, it catalyzes the ferrochelation of sirohydrochlorin to yield siroheme.
  Evidence for the pathway: by sequence model

Sub-pathway: sirohydrochlorin from precorrin-2
Step 1 of 1: Siroheme synthase, gene cysG (EcSMS35_3650), UniProt B1LHG9, EC 2.1.1.107, 1.3.1.76, 4.99.1.4
  uroporphyrinogen III + 2 S-adenosyl-L-methionine = precorrin-2 + 2 S-adenosyl-L-homocysteine + H(+) [RHEA:32459]
  precorrin-2 + NAD(+) = sirohydrochlorin + NADH + 2 H(+) [RHEA:15613]
  siroheme + 2 H(+) = sirohydrochlorin + Fe(2+) [RHEA:24360]
  Function: Multifunctional enzyme that catalyzes the SAM-dependent methylations of uroporphyrinogen III at position C-2 and C-7 to form precorrin-2 via precorrin-1. Then it catalyzes the NAD-dependent ring dehydrogenation of precorrin-2 to yield sirohydrochlorin. Finally, it catalyzes the ferrochelation of sirohydrochlorin to yield siroheme.
  Evidence for the pathway: by sequence model

Sub-pathway: siroheme from sirohydrochlorin
Step 1 of 1: Siroheme synthase, gene cysG (EcSMS35_3650), UniProt B1LHG9, EC 2.1.1.107, 1.3.1.76, 4.99.1.4
  uroporphyrinogen III + 2 S-adenosyl-L-methionine = precorrin-2 + 2 S-adenosyl-L-homocysteine + H(+) [RHEA:32459]
  precorrin-2 + NAD(+) = sirohydrochlorin + NADH + 2 H(+) [RHEA:15613]
  siroheme + 2 H(+) = sirohydrochlorin + Fe(2+) [RHEA:24360]
  Function: Multifunctional enzyme that catalyzes the SAM-dependent methylations of uroporphyrinogen III at position C-2 and C-7 to form precorrin-2 via precorrin-1. Then it catalyzes the NAD-dependent ring dehydrogenation of precorrin-2 to yield sirohydrochlorin. Finally, it catalyzes the ferrochelation of sirohydrochlorin to yield siroheme.
  Evidence for the pathway: by sequence model
